An enzyme

Reaction
* oligoglycosylglucosyl-(1<->1)-ceramide + H2O = ceramide + oligoglycosylglucose

Reactions in KEGG
* G10544 + H2O <=> Starch + N-Acylsphingosine (R06157)
* H2O + 3'-LM1-NeuGc <=> N-Acylsphingosine + nLc4 (R06283)
* Oligoglycosylglucosylceramide + H2O <=> Oligoglycosylglucose + N-Acylsphingosine (R04118)

Substrates
* oligoglycosylglucosyl-(1<->1)-ceramide; H2O

Products
* ceramide; oligoglycosylglucose

This enzyme is endoglycosylceramidase.
EC 3.2.1.123
Class: Hydrolases > Glycosylases > Glycosidases, i.e. enzymes that hydrolyse O- and S-glycosyl compounds
Systematic name: oligoglycosylglucosyl-(1<->1)-ceramide glycohydrolase
Also called: endoglycoceramidase; EGCase; glycosyl-N-acetyl-sphingosine 1,1-beta-D-glucanohydrolase; oligoglycosylglucosylceramide glycohydrolase; oligoglycosylglucosyl(1<->1)ceramide glycohydrolase

Comment
* An enzyme from Rhodococcus sp. that degrades various acidic and neutral glycosphingolipids to oligosaccharides and ceramides, by cleaving a glucosyl bond. Does not act on monoglycosylceramides. cf. EC 3.2.1.62 glycosylceramidase.

Orthologs
* endoglycosylceramidase (K05991)

History
* EC 3.2.1.123 created 1989

References
* Ito M and Yamagata T. A novel glycosphingolipid-degrading enzyme cleaves the linkage between the oligosaccharide and ceramide of neutral and acidic glycosphingolipids. J Biol Chem 261:14278-82 (1986) PMID:3771534
